Possible Homo sapiens genes, matched automatically to the figure's text: S100B, CSF2, LAMC2, AGER, MOK, MAPK1, MAPK3, MAPK11, MAPK12, MAPK13, MAPK14, MAPK8, MAPK9, MAPK10, NFKB1, RELA, RELB, REL, NFKB2, IMPACT

Caption: Diagram illustrating the role of the S100B protein, primarily produced and secreted by astrocytes, in neurological diseases, focusing on implications in AD and schizophrenia. The concentration of S100B rules the effects: low concentrations are neurotrophic, while high concentrations initiate neurotoxic and neuroinflammatory cascades. The neurotoxic pathway involves the activation of the RAGE receptor, subsequent MAPK and NFκB signaling, and, ultimately, the production of pro-inflammatory cytokines. These cytokines modulate the BBB by altering tight junction proteins and aquaporin-4 expression, impacting the glymphatic system and leading to BBB disruption. The diagram then describes how high concentrations of S100B and BBB dysfunction contribute to AD (pink area and boxes) and schizophrenia (blue area and boxes). In both conditions, elevated S100B levels in CSF and serum lead to RAGE upregulation and further pro-inflammatory cytokine production, leading to cognitive impairment and psychiatric manifestations. Specific to AD, endothelial glycocalyx shedding contributes to BBB disruption. In schizophrenia, BBB disruption is linked to white matter and oligodendrocytes, with a feedback loop potentially enhancing further S100B production. Both pathways lead to neuropsychological assessments and therapeutic interventions. S100B: S100 calcium protein-B; CSF: cerebrospinal fluid; RAGE: receptor for advanced glycation end-products; MAPK: mitogen-activated protein kinase; NF-κB: nuclear factor-kappa B; BBB: blood–brain barrier; AD: Alzheimer’s disease
Paper: The Inflammatory Nexus: Unraveling Shared Pathways and Promising Treatments in Alzheimer’s Disease and Schizophrenia. Aurelio Pio Russo, et al. Int J Mol Sci. 2025 Jul;26(13). PMC12250212, F2
Pathway figure: Diagram illustrating the role of the S100B protein, primarily produced and secreted by astrocytes, in neurological diseases, focusing on implications in AD and schizophrenia
